MNXR107512: malonyl-CoA:benzoyl-CoA malonyltransferase (2,4,6-trihydroxybenzophenone-forming)

Reaction: 3 malonyl-CoA (MNXM1106093) + benzoyl-CoA (MNXM1363941) + 2 H(+) (MNXM1) = 3 CO2 (MNXM13) + 2,4,6-trihydroxybenzophenone (MNXM34486) + 4 CoA (MNXM727276)
Mass and charge balanced.
EC numbers: 2.3.1.151 (2,3',4,6-tetrahydroxybenzophenone synthase); 2.3.1.177 (3,5-dihydroxybiphenyl synthase); 2.3.1.220 (2,4,6-trihydroxybenzophenone synthase)

The same reaction in each source database:
- KEGG R02447 (malonyl-CoA:benzoyl-CoA malonyltransferase (2,4,6-trihydroxybenzophenone-forming)): 3 Malonyl-CoA + Benzoyl-CoA <=> 4 CoA + 2,4,6-Trihydroxybenzophenone + 3 CO2
- MetaCyc RXN-7481: benzoyl-CoA + 3 malonyl-CoA + 3 H+ => 2,4,6-trihydroxybenzophenone + 4 coenzyme A + 3 CO2
- Rhea 35143: benzoyl-CoA + 3 malonyl-CoA + 2 H(+) = 2,4,6-trihydroxybenzophenone + 3 CO2 + 4 CoA
- SABIO-RK 2381: 3 Malonyl-CoA + Benzoyl-CoA = 4 Coenzyme A + 3 CO2 + 2,4,6-Trihydroxybenzophenone
- ModelSEED rxn01770 (Malonyl-CoA:3-hydroxybenzoyl-CoA malonyltransferase; R02447; malonyl-CoA:benzoyl-CoA malonyltransferase (2,4,6-trihydroxybenzophenone-forming)): 2 H+ + 3 Malonyl-CoA + Benzoyl-CoA = 4 CoA + 3 CO2 + 2,4,6-Trihydroxybenzophenone
- ModelSEED rxn33059 (Malonyl-CoA:3-hydroxybenzoyl-CoA malonyltransferase; malonyl-CoA:benzoyl-CoA malonyltransferase (2,4,6-trihydroxybenzophenone-forming); rxn1255_x): 2 H+ + 3 Malonyl-CoA + Benzoyl-CoA = 4 CoA + 3 CO2 + 2,4,6-Trihydroxybenzophenone
- ModelSEED rxn33060 (Malonyl-CoA:3-hydroxybenzoyl-CoA malonyltransferase; malonyl-CoA:benzoyl-CoA malonyltransferase (2,4,6-trihydroxybenzophenone-forming); rxn1255_v): 2 H+ + 3 Malonyl-CoA + Benzoyl-CoA = 4 CoA + 3 CO2 + 2,4,6-Trihydroxybenzophenone
- ModelSEED rxn33064 (Malonyl-CoA:3-hydroxybenzoyl-CoA malonyltransferase; malonyl-CoA:benzoyl-CoA malonyltransferase (2,4,6-trihydroxybenzophenone-forming); rxn1255_r): 2 H+ + 3 Malonyl-CoA + Benzoyl-CoA = 4 CoA + 3 CO2 + 2,4,6-Trihydroxybenzophenone
- ModelSEED rxn33065 (Malonyl-CoA:3-hydroxybenzoyl-CoA malonyltransferase; malonyl-CoA:benzoyl-CoA malonyltransferase (2,4,6-trihydroxybenzophenone-forming); rxn1255_p): 2 H+ + 3 Malonyl-CoA + Benzoyl-CoA = 4 CoA + 3 CO2 + 2,4,6-Trihydroxybenzophenone
